One subsystem of iEC1364_W, a genome-scale metabolic model of Escherichia coli W: 227 reactions and 179 genes (part 2 of 2).
The model file names no subsystems; reactions are grouped by the subsystem or pathway that their identifiers have in BiGG, VMH, KEGG or MetaCyc, so a group may be only a fragment of its pathway.

109. Glutamyl-tRNA reductase, EC 1.2.1.70
   L-Glutamyl-tRNA(Glu) + H+ + NADPH → L-Glutamate 1-semialdehyde + NADP+ + TRNA (Glu)  (cytosol)
   Genes: hemA

110. Glutamate-1-semialdehyde aminotransferase, EC 5.4.3.8
   L-Glutamate 1-semialdehyde ⇌ 5-Amino-4-oxopentanoate  (cytosol)
   Genes: hemL

111. Porphobilinogen synthase, EC 4.2.1.24
   2 5-Amino-4-oxopentanoate → 2 H2O + H+ + Porphobilinogen  (cytosol)
   Genes: hemB

112. Hydroxymethylbilane synthase, EC 2.5.1.61, 4.3.1.8
   H2O + 4 Porphobilinogen → Hydroxymethylbilane + 4 Ammonium  (cytosol)
   Genes: hemC

113. Uroporphyrinogen-III synthase, EC 4.2.1.75
   Hydroxymethylbilane → H2O + Uroporphyrinogen III  (cytosol)
   Genes: hemD

114. Uroporphyrinogen methyltransferase, EC 2.1.1.107
   2 S-Adenosyl-L-methionine + Uroporphyrinogen III → 2 S-Adenosyl-L-homocysteine + Dihydrosirohydrochlorin + H+  (cytosol)
   Genes: hemX or cysG

115. Sirohydrochlorin dehydrogenase (NAD), EC 1.3.1.76
   Dihydrosirohydrochlorin + NAD+ → H+ + NADH + Sirohydrochlorin  (cytosol)
   Genes: cysG

116. Uroporphyrinogen decarboxylase (uroporphyrinogen III), EC 4.1.1.37
   4 H+ + Uroporphyrinogen III → 4 CO2 + Coproporphyrinogen III  (cytosol)
   Genes: hemE

117. Coproporphyrinogen oxidase (O2 required), EC 1.3.3.3
   Coproporphyrinogen III + 2 H+ + O2 → 2 CO2 + 2 H2O + Protoporphyrinogen IX  (cytosol)
   Genes: hemF

118. Protoporphyrinogen oxidase (aerobic), EC 1.3.3.4
   1.5 O2 + Protoporphyrinogen IX → 3 H2O + Protoporphyrin  (cytosol)
   Genes: hemG

119. Protoporphyrinogen oxidase (anaerobic), EC 1.3.3.4
   3 Fumarate + Protoporphyrinogen IX → Protoporphyrin + 3 Succinate  (cytosol)
   Genes: hemG

120. Oxygen Independent coproporphyrinogen-III oxidase, EC 1.3.98.3, 1.3.99.22
   2 S-Adenosyl-L-methionine + Coproporphyrinogen III → 2 CO2 + 2 5'-Deoxyadenosine + 2 L-Methionine + Protoporphyrinogen IX  (cytosol)
   Genes: hemN

121. O-Phospho-4-hydroxy-L-threonine:2-oxoglutarate aminotransferase, EC 2.6.1.52
   L-Glutamate + 2-Oxo-3-hydroxy-4-phosphobutanoate ⇌ 2-Oxoglutarate + O-Phospho-4-hydroxy-L-threonine  (cytosol)
   Genes: serC

122. 2-succinyl-5-enolpyruvyl-6-hydroxy-3-cyclohexene-1-carboxylate synthase, EC 2.2.1.9
   2-Oxoglutarate + H+ + Isochorismate → 2-succinyl-5-enolpyruvyl-6-hydroxy-3-cyclohexene-1-carboxylate + CO2  (cytosol)
   Genes: menD

123. 2-succinyl-6-hydroxy-2,4-cyclohexadiene 1-carboxylate synthase, EC 4.2.99.20
   2-succinyl-5-enolpyruvyl-6-hydroxy-3-cyclohexene-1-carboxylate → 2-Succinyl-6-hydroxy-2,4-cyclohexadiene-1-carboxylate + Pyruvate  (cytosol)
   Genes: yfbB

124. 4-Hydroxy-L-threonine synthase, EC 4.2.3.1
   H2O + O-Phospho-4-hydroxy-L-threonine → 4-Hydroxy-L-threonine + Phosphate  (cytosol)
   Genes: thrC

125. 4-amino-2-methyl-5-phosphomethylpyrimidine synthetase
   5-amino-1-(5-phospho-D-ribosyl)imidazole + H2O + NAD+ → 4-Amino-2-methyl-5-phosphomethylpyrimidine + 2 Formate + 3 H+ + NADH  (cytosol)
   Genes: thiC

126. Phosphomethylpyrimidine kinase, EC 2.7.4.7
   4-Amino-2-methyl-5-phosphomethylpyrimidine + ATP → 2-Methyl-4-amino-5-hydroxymethylpyrimidine diphosphate + ADP  (cytosol)
   Genes: thiD

127. 2-Methyl-4-amino-5-hydroxymethylpyrimidine diphosphatase
   2-Methyl-4-amino-5-hydroxymethylpyrimidine diphosphate + H2O → 4-Amino-2-methyl-5-phosphomethylpyrimidine + H+ + Phosphate  (cytosol)
   Genes: cof or nudJ

128. Aspartate 1-decarboxylase, EC 4.1.1.15, 4.1.1.11
   L-Aspartate + H+ → Beta-Alanine + CO2  (cytosol)
   Genes: panD

129. Pantothenate synthase, EC 6.3.2.1
   Beta-Alanine + ATP + (R)-Pantoate → AMP + H+ + (R)-Pantothenate + Diphosphate  (cytosol)
   Genes: panC

130. Pantothenate kinase, EC 2.7.1.33
   ATP + (R)-Pantothenate → D-4'-Phosphopantothenate + ADP + H+  (cytosol)
   Genes: coaA

131. Phosphopantothenate-cysteine ligase, EC 6.3.2.5
   D-4'-Phosphopantothenate + CTP + L-Cysteine → N-((R)-4-Phosphopantothenoyl)-L-cysteine + CMP + H+ + Diphosphate  (cytosol)
   Genes: dfp

132. Phosphopantothenoylcysteine decarboxylase, EC 4.1.1.36
   N-((R)-4-Phosphopantothenoyl)-L-cysteine + H+ → CO2 + Pantetheine 4'-phosphate  (cytosol)
   Genes: dfp

133. Pantetheine-phosphate adenylyltransferase, EC 2.7.7.3
   ATP + H+ + Pantetheine 4'-phosphate → Dephospho-CoA + Diphosphate  (cytosol)
   Genes: coaD

134. Dephospho-CoA kinase, EC 2.7.1.24
   ATP + Dephospho-CoA → ADP + CoA + H+  (cytosol)
   Genes: coaE

135. Triphosphoribosyl-dephospho-CoA synthase, EC 2.4.2.52
   ATP + Dephospho-CoA → 2'-(5''-triphosphoribosyl)-3'-dephospho-CoA + Adenine  (cytosol)
   Genes: citG

136. L-aspartate oxidase
   L-Aspartate + Ubiquinone-8 → H+ + Iminoaspartate + Ubiquinol-8  (cytosol)
   Genes: nadB

137. Quinolinate synthase, EC 2.5.1.72
   Dihydroxyacetone phosphate + Iminoaspartate → 2 H2O + Phosphate + Quinolinate  (cytosol)
   Genes: nadA

138. Nicotinate-nucleotide diphosphorylase (carboxylating), EC 2.4.2.19
   2 H+ + 5-Phospho-alpha-D-ribose 1-diphosphate + Quinolinate → CO2 + Nicotinate D-ribonucleotide + Diphosphate  (cytosol)
   Genes: nadC

139. Nicotinate-nucleotide dimethylbenzimidazole phosphoribosyltransferase, EC 2.4.2.21
   5,6-Dimethylbenzimidazole + Nicotinate D-ribonucleotide → N1-(5-Phospho-alpha-D-ribosyl)-5,6-dimethylbenzimidazole + H+ + Nicotinate  (cytosol)
   Genes: cobT

140. Alpha-ribazole 5-phosphate phosphatase, EC 3.1.3.73
   N1-(5-Phospho-alpha-D-ribosyl)-5,6-dimethylbenzimidazole + H2O → Phosphate + N1-(alpha-D-ribosyl)-5,6-dimethylbenzimidazole  (cytosol)
   Genes: cobC

141. Adenosylcobalamin 5'-phosphate synthase, EC 2.7.8.26
   Adenosine-GDP-cobinamide + N1-(alpha-D-ribosyl)-5,6-dimethylbenzimidazole → Adenosylcobalamin + GMP + H+  (cytosol)
   Genes: cobS

142. Cob(I)alamin adenosyltransferase, EC 2.5.1.17
   ATP + Cob(I)alamin + H+ ⇌ Adenosylcobalamin + Inorganic triphosphate  (cytosol)
   Genes: btuR

143. Cobinamide adenyltransferase, EC 2.5.1.17
   ATP + Cobinamide + H+ ⇌ Adenosyl cobinamide + Inorganic triphosphate  (cytosol)
   Genes: btuR

144. Adenosyl cobinamide kinase, EC 2.7.1.156
   Adenosyl cobinamide + ATP → Adenosyl cobinamide phosphate + ADP + H+  (cytosol)
   Genes: cobU

145. Adenosyl cobinamide phosphate guanyltransferase, EC 2.7.7.62
   Adenosyl cobinamide phosphate + GTP + H+ → Adenosine-GDP-cobinamide + Diphosphate  (cytosol)
   Genes: cobU

146. Nicotinic acid mononucleotide pyrophosphorylase, EC 6.3.4.21
   ATP + H2O + Nicotinate + 5-Phospho-alpha-D-ribose 1-diphosphate → ADP + Nicotinate D-ribonucleotide + Phosphate + Diphosphate  (cytosol)
   Genes: pncB

147. L-aspartate oxidase
   L-Aspartate + Menaquinone 8 → H+ + Iminoaspartate + Menaquinol 8  (cytosol)
   Genes: nadB

148. L-aspartate oxidase, EC 1.5.99
   L-Aspartate + Fumarate → H+ + Iminoaspartate + Succinate  (cytosol)
   Genes: nadB

149. L-aspartate oxidase, EC 1.4.3.16
   L-Aspartate + O2 → Hydrogen peroxide + H+ + Iminoaspartate  (cytosol)
   Genes: nadB

150. Biotin sulfoxide reductase
   D-biotin d-sulfoxide + H+ + NADH → Biotin + H2O + NAD+  (cytosol)
   Genes: bisC

151. Biotin sulfoxide reductase, EC 1.-.-.-
   D-biotin d-sulfoxide + H+ + NADPH → Biotin + H2O + NADP+  (cytosol)
   Genes: bisC

152. Chorismate pyruvate lyase, EC 4.1.3.40
   Chorismate → 4-Hydroxybenzoate + Pyruvate  (cytosol)
   Genes: ubiC

153. 2,3-dihydroxybenzoylserine hydrolase
   2,3-dihydroxybenzoylserine + H2O → 2,3-Dihydroxybenzoate + L-Serine  (cytosol)

154. 2,3-dihydro-2,3-dihydroxybenzoate dehydrogenase, EC 1.3.1.28
   2,3-Dihydro-2,3-dihydroxybenzoate + NAD+ ⇌ 2,3-Dihydroxybenzoate + H+ + NADH  (cytosol)
   Genes: entA

155. 2,3-dihydroxybenzoate adenylate synthase, EC 2.7.7.58
   2,3-Dihydroxybenzoate + ATP + H+ → (2,3-Dihydroxybenzoyl)adenylate + Diphosphate  (cytosol)
   Genes: entE

156. Enterochelin synthase
   3 (2,3-Dihydroxybenzoyl)adenylate + 3 L-seryl-AMP → 6 AMP + Enterochelin + 9 H+  (cytosol)
   Genes: entD

157. (L-seryl)adenylate synthase
   ATP + H+ + L-Serine ⇌ Diphosphate + L-seryl-AMP  (cytosol)
   Genes: entF

158. 3,4-Dihydroxy-2-butanone-4-phosphate synthase, EC 4.1.99.12
   D-Ribulose 5-phosphate → 3,4-dihydroxy-2-butanone 4-phosphate + Formate + H+  (cytosol)
   Genes: ribB

159. Riboflavin synthase, EC 2.5.1.9, 2.5.1.78
   4-(1-D-Ribitylamino)-5-aminouracil + 3,4-dihydroxy-2-butanone 4-phosphate → 6,7-Dimethyl-8-(1-D-ribityl)lumazine + 2 H2O + Phosphate  (cytosol)
   Genes: ribC

160. Riboflavin synthase, EC 2.5.1.9
   2 6,7-Dimethyl-8-(1-D-ribityl)lumazine → 4-(1-D-Ribitylamino)-5-aminouracil + Riboflavin  (cytosol)
   Genes: ribE

161. Flavin reductase, EC 1.5.1.41, 1.5.1.30
   H+ + NADPH + Riboflavin → NADP+ + Reduced riboflavin  (cytosol)
   Genes: fre or (cysI and cysJ)

162. Flavin reductase (NAD), EC 1.5.1.41, 1.5.1.36
   H+ + NADH + Riboflavin → NAD+ + Reduced riboflavin  (cytosol)
   Genes: fre

163. Riboflavin kinase, EC 2.7.1.26
   ATP + Riboflavin → ADP + FMN + H+  (cytosol)
   Genes: ribF

164. FMN adenylyltransferase, EC 2.7.7.2
   ATP + FMN + H+ → FAD + Diphosphate  (cytosol)
   Genes: ribF

165. FMN reductase, EC 1.5.1.41, 1.5.1.42, 1.5.1.36, 1.5.1.39, 1.5.1.-
   FMN + H+ + NADH → Reduced FMN + NAD+  (cytosol)
   Genes: ssuE or fre

166. FMN reductase, EC 1.5.1.38, 1.5.1.39, 1.5.1.-
   FMN + H+ + NADPH → Reduced FMN + NADP+  (cytosol)
   Genes: fre or ssuE or (cysI and cysJ)

167. Cyclic pyranopterin monophosphate synthase, EC 4.1.99.18
   GTP + H2O → Cyclic pyranopterin monophosphate + Diphosphate  (cytosol)
   Genes: moaA and moaC

168. 1-Deoxy-D-xylulose kinase, EC 2.7.1
   ATP + 1-deoxy-D-xylulose → ADP + 1-deoxy-D-xylulose 5-phosphate + H+  (cytosol)
   Genes: xylB

169. Erythrose 4-phosphate dehydrogenase, EC 1.2.1.72
   D-Erythrose 4-phosphate + H2O + NAD+ ⇌ 4-Phospho-D-erythronate + 2 H+ + NADH  (cytosol)
   Genes: epd or gapA

170. Erythronate 4-phosphate (4per) dehydrogenase, EC 1.1.1.290
   4-Phospho-D-erythronate + NAD+ ⇌ H+ + NADH + 2-Oxo-3-hydroxy-4-phosphobutanoate  (cytosol)
   Genes: pdxB

171. FAD reductase, EC 1.5.1.37, 1.5.1.36, 1.5.1.45
   FAD + H+ + NADH → FADH2 + NAD+  (cytosol)
   Genes: fre

172. FAD reductase, EC 1.5.1.45, 1.5.1.30
   FAD + H+ + NADPH → FADH2 + NADP+  (cytosol)
   Genes: cysI and cysJ

173. GDP diphosphokinase, EC 2.7.6.5
   ATP + GDP → AMP + H+ + Guanosine 3',5'-bis(diphosphate)  (cytosol)
   Genes: relA or spoT

174. Guanosine-3',5'-bis(diphosphate) 3'-diphosphatase, EC 3.1.7.2
   H2O + Guanosine 3',5'-bis(diphosphate) → GDP + Diphosphate  (cytosol)
   Genes: spoT

175. Glutathione hydralase (periplasmic), EC 3.4.19.13
   Reduced glutathione + H2O → Cys Gly + L-Glutamate  (periplasm)
   Genes: ggt

176. GTP cyclohydrolase I, EC 3.5.4.16
   GTP + H2O → 2-Amino-4-hydroxy-6-(erythro-1,2,3-trihydroxypropyl)dihydropteridine triphosphate + Formate + H+  (cytosol)
   Genes: folE

177. 6-carboxy-5,6,7,8-tetrahydropterin synthase, EC 4.1.2.50
   2-Amino-4-hydroxy-6-(erythro-1,2,3-trihydroxypropyl)dihydropteridine triphosphate + H2O → Acetaldehyde + 6-carboxy-5,6,7,8-tetrahydropterin + H+ + Inorganic triphosphate  (cytosol)
   Genes: sscR

178. 7-deaza-7-carboxyguanine synthase, EC 4.3.99.3
   6-carboxy-5,6,7,8-tetrahydropterin + H+ → 7-deaza-7-carboxyguanine + Ammonium  (cytosol)

179. 7-cyano-7-carbaguanine synthase, EC 6.3.4.20
   ATP + 7-deaza-7-carboxyguanine + Ammonium → ADP + H2O + H+ + Phosphate + 7-cyano-7-carbaguanine  (cytosol)
   Genes: queC

180. 7-cyano-7-deazaguanine reductase, EC 1.7.1.13
   3 H+ + 2 NADPH + 7-cyano-7-carbaguanine → 2 NADP+ + 7-aminomethyl-7-deazaguanine  (cytosol)
   Genes: queF

181. Dihydroneopterin triphosphate 2'-epimerase, EC 5.1.99.
   2-Amino-4-hydroxy-6-(erythro-1,2,3-trihydroxypropyl)dihydropteridine triphosphate ⇌ Dihydromonapterin-triphosphate  (cytosol)
   Genes: folX

182. Dihydroneopterin triphosphate pyrophosphatase, EC 3.6.1.67
   2-Amino-4-hydroxy-6-(erythro-1,2,3-trihydroxypropyl)dihydropteridine triphosphate + H2O → Dihydroneopterin monophosphate + H+ + Diphosphate  (cytosol)
   Genes: mutT or nudB

183. Dihydroneopterin monophosphate dephosphorylase, EC 3.6.1.-
   Dihydroneopterin monophosphate + H2O → Dihydroneopterin + Phosphate  (cytosol)

184. Dihydroneopterin aldolase reversible, EC 4.1.2.25
   Dihydroneopterin ⇌ 6-hydroxymethyl dihydropterin + Glycolaldehyde  (cytosol)
   Genes: folB

185. 6-hydroxymethyl-dihydropterin pyrophosphokinase, EC 2.7.6.3
   6-hydroxymethyl dihydropterin + ATP → 6-hydroxymethyl-dihydropterin pyrophosphate + AMP + H+  (cytosol)
   Genes: folK

186. Dihydroneopterin epimerase
   Dihydroneopterin ⇌ Dihydromonapterin  (cytosol)
   Genes: folB

187. Dihydromonapterin reductase
   Dihydromonapterin + H+ + NADPH → NADP+ + Tetrahydromonapterin  (cytosol)
   Genes: folM

188. Dihydroneopterin aldolase reversible, EC 4.1.2.25
   Dihydroneopterin → 6-hydroxymethyl dihydropterin + Glycolaldehyde  (cytosol)
   Genes: folB

189. GTP cyclohydrolase II (25drapp), EC 3.5.4.25
   GTP + 3 H2O → 2,5-Diamino-6-(ribosylamino)-4-(3H)-pyrimidinone 5'-phosphate + Formate + 2 H+ + Diphosphate  (cytosol)
   Genes: ribA

190. Diaminohydroxyphosphoribosylaminopryrimidine deaminase (25drapp), EC 3.5.4.26
   2,5-Diamino-6-(ribosylamino)-4-(3H)-pyrimidinone 5'-phosphate + H2O + H+ → 5-Amino-6-(5'-phosphoribosylamino)uracil + Ammonium  (cytosol)
   Genes: ribD

191. 5-amino-6-(5-phosphoribosylamino)uracil reductase, EC 1.1.1.193
   5-Amino-6-(5'-phosphoribosylamino)uracil + H+ + NADPH → 5-Amino-6-(5'-phosphoribitylamino)uracil + NADP+  (cytosol)
   Genes: ribD

192. Pyrimidine phosphatase, EC 3.1.3.104, 3.1.3.-
   5-Amino-6-(5'-phosphoribitylamino)uracil + H2O → 4-(1-D-Ribitylamino)-5-aminouracil + Phosphate  (cytosol)

193. GTP diphosphokinase, EC 2.7.6.5
   ATP + GTP → AMP + Guanosine 3'-diphosphate 5'-triphosphate + H+  (cytosol)
   Genes: relA

194. Guanosine 3'-diphosphate 5'-triphosphate 3'-diphosphatase, EC 3.1.7.2
   Guanosine 3'-diphosphate 5'-triphosphate + H2O → GTP + Diphosphate  (cytosol)
   Genes: spoT

195. Guanosine-5'-triphosphate,3'-diphosphate diphosphatase, EC 3.6.1.40, 3.6.1.11
   Guanosine 3'-diphosphate 5'-triphosphate + H2O → H+ + Phosphate + Guanosine 3',5'-bis(diphosphate)  (cytosol)
   Genes: gpp

196. Hydroxymethylpyrimidine kinase (ATP), EC 2.7.1.49
   4-Amino-5-hydroxymethyl-2-methylpyrimidine + ATP → 4-Amino-2-methyl-5-phosphomethylpyrimidine + ADP + H+  (cytosol)
   Genes: thiD or pdxK

197. Hydroxyethylthiazole kinase, EC 2.7.1.50
   4-Methyl-5-(2-hydroxyethyl)-thiazole + ATP → 4-Methyl-5-(2-phosphoethyl)-thiazole + ADP + H+  (cytosol)
   Genes: thiM

198. Isochorismate synthase, EC 5.4.4.2
   Chorismate ⇌ Isochorismate  (cytosol)
   Genes: menF

199. Isochorismatase, EC 3.3.2.1
   H2O + Isochorismate → 2,3-Dihydro-2,3-dihydroxybenzoate + Pyruvate  (cytosol)
   Genes: entB

200. Isochorismate synthase, EC 5.4.4.2
   Chorismate → Isochorismate  (cytosol)
   Genes: entC

201. Lipoate-ATP adenylate transferase, EC 6.3.1.20, 2.7.7.63
   ATP + Lipoate → Lipoyl-AMP + Diphosphate  (cytosol)
   Genes: lplA

202. Lipoyl-adenylate protein ligase
   Lipoyl-AMP → AMP + Lipoate (protein bound)  (cytosol)
   Genes: lplA

203. Lipoyl(octanoyl) transferase
   H+ + Octanoyl-ACP (n-C8:0ACP) → Acyl carrier protein + Octanoate (protein bound)  (cytosol)
   Genes: lipB

204. Malonyl-CoA methyltransferase
   S-Adenosyl-L-methionine + Malonyl CoA → S-Adenosyl-L-homocysteine + Malonyl-CoA methyl ester  (cytosol)
   Genes: bioC

205. 3-Oxo-glutaryl-[ACP] methyl ester synthase
   H+ + Malonyl-[acyl-carrier protein] + Malonyl-CoA methyl ester → CO2 + CoA + 3-Oxo-glutaryl-[acyl-carrier protein] methyl ester  (cytosol)
   Genes: fabH

206. 3-Oxo-glutaryl-[ACP] methyl ester reductase
   H+ + NADPH + 3-Oxo-glutaryl-[acyl-carrier protein] methyl ester → 3-Hydroxyglutaryl-[acyl-carrier protein] methyl ester + NADP+  (cytosol)
   Genes: fabG

207. 3-Oxo-glutaryl-[ACP] methyl ester dehydratase, EC 4.2.1.59
   3-Hydroxyglutaryl-[acyl-carrier protein] methyl ester → Enoylglutaryl-[acyl-carrier protein] methyl ester + H2O  (cytosol)
   Genes: fabZ

208. Enoylglutaryl-[ACP] methyl ester reductase, EC 1.3.1.10
   Enoylglutaryl-[acyl-carrier protein] methyl ester + H+ + NADPH → Glutaryl-[acyl-carrier protein] methyl ester + NADP+  (cytosol)
   Genes: fabI

209. 3-Oxo-pimeloyl-[ACP] methyl ester synthase
   Glutaryl-[acyl-carrier protein] methyl ester + H+ + Malonyl-[acyl-carrier protein] → Acyl carrier protein + CO2 + 3-Oxo-pimeloyl-[acyl-carrier protein] methyl ester  (cytosol)
   Genes: fabB

210. 3-Oxo-pimeloyl-[ACP] methyl ester reductase
   H+ + NADPH + 3-Oxo-pimeloyl-[acyl-carrier protein] methyl ester → 3-Hydroxypimeloyl-[acyl-carrier protein] methyl ester + NADP+  (cytosol)
   Genes: fabG

211. 3-Oxo-pimeloyl-[ACP] methyl ester dehydratase, EC 4.2.1.59
   3-Hydroxypimeloyl-[acyl-carrier protein] methyl ester → Enoylpimeloyl-[acyl-carrier protein] methyl ester + H2O  (cytosol)
   Genes: fabZ

212. Enoylpimeloyl-[ACP] methyl ester reductase, EC 1.3.1.10
   Enoylpimeloyl-[acyl-carrier protein] methyl ester + H+ + NADPH → NADP+ + Pimeloyl-[acyl-carrier protein] methyl ester  (cytosol)
   Genes: fabI

213. Pimeloyl-[ACP] methyl ester esterase, EC 3.1.1.85
   H2O + Pimeloyl-[acyl-carrier protein] methyl ester → Methanol + Pimeloyl-[acyl-carrier protein]  (cytosol)
   Genes: bioH

214. 3-methyl-2-oxobutanoate hydroxymethyltransferase, EC 2.1.2.11
   3-Methyl-2-oxobutanoate + H2O + 5,10-Methylenetetrahydrofolate → 2-Dehydropantoate + 5,6,7,8-Tetrahydrofolate  (cytosol)
   Genes: panB

215. 2-dehydropantoate 2-reductase, EC 1.1.1.169
   2-Dehydropantoate + H+ + NADPH → NADP+ + (R)-Pantoate  (cytosol)
   Genes: panE or ilvC

216. NAD diphosphatase, EC 3.6.1.22, 3.6.1.9
   H2O + NAD+ → AMP + 2 H+ + NMN  (cytosol)
   Genes: nudC or ligA

217. Nicotinamide-nucleotide adenylyltransferase, EC 2.7.7.18, 2.7.7.1
   ATP + H+ + NMN → NAD+ + Diphosphate  (cytosol)
   Genes: nadR or nadD

218. Nicotinamide-nucleotide amidase, EC 3.5.1.42
   H2O + NMN → Ammonium + Nicotinate D-ribonucleotide  (cytosol)

219. NMN nucleosidase, EC 3.2.2.14
   H2O + NMN → H+ + Nicotinamide + Alpha-D-Ribose 5-phosphate  (cytosol)

220. Nicotinamidase, EC 3.5.1.19
   H2O + Nicotinamide → Nicotinate + Ammonium  (cytosol)
   Genes: pncA

221. NAD kinase, EC 2.7.1.23
   ATP + NAD+ → ADP + H+ + NADP+  (cytosol)
   Genes: nadK

222. NAD nucleosidase, EC 3.5.1.-, 3.2.2.5, 3.2.2.6
   H2O + NAD+ → ADPribose + H+ + Nicotinamide  (cytosol)

223. NADP phosphatase, EC 3.1.3.2, 3.1.3.-, 3.1.3.1
   H2O + NADP+ → NAD+ + Phosphate  (cytosol)

224. NAD synthase (nh3), EC 6.3.5.1, 6.3.1.5
   ATP + Deamino-NAD+ + Ammonium → AMP + H+ + NAD+ + Diphosphate  (cytosol)
   Genes: nadE

225. Octanoate non-lipoylated apo domain ligase
   ATP + H+ + Octanoate (n-C8:0) → AMP + Octanoate (protein bound) + Diphosphate  (cytosol)
   Genes: lplA

226. Thiamine kinase, EC 2.7.1.89
   ATP + Thiamin → ADP + H+ + Thiamin monophosphate  (cytosol)
   Genes: thiK

227. Tyrosine lyase, EC 4.1.99.19
   S-Adenosyl-L-methionine + NADPH + L-Tyrosine → P-Cresol + 5'-Deoxyadenosine + Dehydroglycine + H+ + L-Methionine + NADP+  (cytosol)
   Genes: thiG

Subsystem: Cofactor and Prosthetic Group Biosynthesis